Bepotastine H1-Antihistamine Action (SMP0060058, PW061004)

Organism: Homo sapiens
Category: Metabolite Pathway / Drug Action

Description
Bepotastine is a second-generation piperidine H1-antihistamine. H1-antihistamines interfere with the agonist action of histamine at the H1 receptor and are administered to attenuate inflammatory process in order to treat conditions such as allergic rhinitis, allergic conjunctivitis, and urticaria. Reducing the activity of the NF-κB immune response transcription factor through the phospholipase C and the phosphatidylinositol (PIP2) signalling pathways also decreases antigen presentation and the expression of pro-inflammatory cytokines, cell adhesion molecules, and chemotactic factors. Furthermore, lowering calcium ion concentration leads to increased mast cell stability which reduces further histamine release. First-generation antihistamines readily cross the blood-brain barrier and cause sedation and other adverse central nervous system (CNS) effects (e.g. nervousness and insomnia). Second-generation antihistamines are more selective for H1-receptors of the peripheral nervous system (PNS) and do not cross the blood-brain barrier. Consequently, these newer drugs elicit fewer adverse drug reactions.

Proteins
Gβ (GNB1, P62873); Protein kinase C beta type (PRKCB, P05771); Inositol 1,4,5-trisphosphate receptor type 1 (ITPR1, Q14643); Guanine nucleotide-binding protein G(q) subunit alpha (GNAQ, P50148); 1-phosphatidylinositol 4,5-bisphosphate phosphodiesterase beta-1 (PLCB1, Q9NQ66); Gγ (GNG2, P59768); Nuclear factor NF-kappa-B p105 subunit (NFKB1, P19838); Histamine H1 receptor (HRH1, P35367)

Metabolites
1,2-diacyl-sn-glycerol; Bepotastine; Calcium; Guanosine diphosphate; Guanosine triphosphate; Histamine; Inositol 1,4,5-trisphosphate; Water; phosphatidylinositol 4,5-bisphosphate

Reactions
1. Transport: Calcium [Endoplasmic Reticulum] => Calcium [Cytoplasm]; transporter: Inositol 1,4,5-trisphosphate receptor type 1 (ITPR1)
2. Histamine H1 receptor (Homo sapiens)_Gαq (Homo sapiens)_Guanosine diphosphate_Gβγ (Homo sapiens) (HRH1, GNAQ, GNB1, GNG2) => Histamine_Histamine H1 receptor (Homo sapiens) (HRH1) + Guanosine triphosphate_Gαq (Homo sapiens) (GNAQ) + Gβγ (GNB1, GNG2); in Cell Membrane
3. Water + phosphatidylinositol 4,5-bisphosphate => 1,2-diacyl-sn-glycerol + Inositol 1,4,5-trisphosphate; catalyst: 1-phosphatidylinositol 4,5-bisphosphate phosphodiesterase beta-1 (PLCB1); in Cell Membrane

Regulation
Bepotastine inhibits (-) [Histamine:Histamine H1 receptor]
[Guanosine triphosphate:Gαq] activates (+) Phospholipase C, beta 1
Histamine activates (+) [Histamine H1 receptor:Gαq:Guanosine diphosphate:Gβγ]
1,2-Diacyl-sn-glycerol activates (+) protein kinase C beta
Inositol 1,4,5-trisphosphate activates (+) Inositol 1,4,5-trisphosphate receptor type 1 (ITPR1)
protein kinase C beta activates (+) Nuclear factor NF-kappa-B p105 subunit (NFKB1)
Calcium activates (+) protein kinase C beta

Linked pathways
Mast Cells Release Histamine via Histamine

References
PMID 22035879, PMID 7913608, PMID 2174351, PMID 11118617, PMID 10760467, PMID 9628581, PMID 27108799, PMID 3095147, PMID 16710414, PMID 10833460, PMID 17974005